Automatic matches of the figure's words to Homo sapiens gene names (unchecked): HCAR1, SLC3A2, SLC7A11, PNO1, BCAT2, SCD, SLC27A4, STAT2, DHCR7, TMEM147, GPX4

Caption: Metabolic dysregulation mediates ferroptosis in HCC. The AMPK/SREBP1 pathway plays a pivotal role in mediating metabolic homeostasis during ferroptosis. HCAR1/MCT1-mediated lactate uptake promotes ATP production in HCC cells and deactivates AMPK, which leads to the upregulation of SREBP1 and downstream SCD1 to enhance the production of MUFAs; this results in resistance to lipid peroxidation and ferroptosis in HCC cells. In addition, SLC27A4 overexpression promotes the selective uptake of MUFAs in HCC cells. BCAT2 is the key enzyme that regulates intracellular glutamate levels and is a specific inhibitor of ferroptosis. Ferroptosis inducers (erastin, sorafenib, and sulfasalazine) can activate the AMPK/SREBP1 pathway and subsequently inhibit BCAT2 transcription. Moreover, the level of intracellular glutamate could be promoted by PNO1-induced autophagy, which results in the accumulation of GSH and ferroptosis in HCC. The mevalonate pathway affects the synthesis of CoQ and GPX4 by regulating the maturation of selenocysteine tRNA. Increased levels of 27HC also upregulate GPX4 in HCC, leading to ferroptosis resistance via the TMEM147/STAT2/DHCR7 axis
Paper: Current Progress of Ferroptosis Study in Hepatocellular Carcinoma. Xinyue Zhu, et al. Int J Biol Sci. 2024;20(9). PMC11234204, F4
Pathway figure: Metabolic dysregulation mediates ferroptosis in HCC
